Pathway figure: Metabolism of sphingolipids
Paper: Sphingolipid Metabolism and Signaling in Skeletal Muscle: From Physiology to Physiopathology. Sophie Tan-Chen, et al. Front Endocrinol (Lausanne). 2020;11:491. PMC7426366, F1
Text mining of the figure suggests these Homo sapiens genes: KDSR, SMS, CERK
Text mining of the figure suggests these Mus musculus genes: Spt, Kdsr, Sms, oh, Hc, Cerk, Spl

Caption: Metabolism of sphingolipids. SLs can be synthetized through three major metabolic pathways: the de-novo pathway coming from the condensation of SFA (palmitate) with serine, the salvage pathway and the SMase pathway. ER, endoplasmic reticulum; SPT, serine palmitoyl transferase; KDSR, 3-keto-dihydrosphingosine; CerS, ceramide synthase; DES, dihydroceramide desaturase; GBA, acid β-glucosidase; SMase, sphingomyelinase; CDase, ceramidase; SMase, sphingomyelinase; SMS, sphingomyelin synthase; CerK, ceramide kinase; GCS, glucosyl ceramide synthase; SphK, sphingosine kinase; SPP, lipid sphingosine phosphatase; SPL, sphingosine-1-phosphate lyase.
